Regulon: Rex regulon
Organism: Saccharopolyspora erythraea NRRL 2338
Source: RegPrecise 3
Regulator type: Transcription factor
Regulation mode: repressor
Size: 21 genes in 3 operons
Method: comparative genomics reconstruction; positions are relative to the first gene's start codon
Biological process: Energy metabolism
Effector: NADH
Regulator family: Rex
Regulator locus tag: SACE_6947
Regulog: Rex - Frankineae/Propionibacterineae/Pseudonocardiaceae

Regulated operons:
- whiB. Sites: TCGTGAAAGCATTCACAA at -104 (score 6); CCGTGAAAGCATTCACAA at -75 (score 5.4). Genes: whiB (SACE_6426): WhiB-family transcriptional regulator involved in differentiation and sporulation.
- rex-hemA-hemC-hemD. Site: TTGTGCATGTGTTCACAA at -277 (score 5.9). Genes: rex (SACE_6947): Redox-sensitive transcriptional regulator Rex; hemA (SACE_6946): Glutamyl-tRNA reductase (EC 1.2.1.70); hemC (SACE_6945): Porphobilinogen deaminase (EC 2.5.1.61); hemD (SACE_6944): Uroporphyrinogen-III methyltransferase (EC 2.1.1.107) / Uroporphyrinogen-III synthase (EC 4.2.1.75).
- COG0644-nuoA-nuoB-nuoC-nuoD-nuoE-nuoF-nuoG-nuoH-nuoI-nuoJ-nuoK-nuoL-nuoM-nuoN-COG0142. Site: TAGTGAACTCGTTCACAA at -68 (score 5.7). Genes: COG0644 (SACE_6903): Putative NAD-dependent reductase, COG0644; nuoA (SACE_6902): NADH ubiquinone oxidoreductase chain A (EC 1.6.5.3); nuoB (SACE_6901): NADH-ubiquinone oxidoreductase chain B (EC 1.6.5.3); nuoC (SACE_6900): NADH-ubiquinone oxidoreductase chain C (EC 1.6.5.3); nuoD (SACE_6899): NADH-ubiquinone oxidoreductase chain D (EC 1.6.5.3); nuoE (SACE_6898): NADH-ubiquinone oxidoreductase chain E (EC 1.6.5.3); nuoF (SACE_6897): NADH-ubiquinone oxidoreductase chain F (EC 1.6.5.3); nuoG (SACE_6896): NADH-ubiquinone oxidoreductase chain G (EC 1.6.5.3); nuoH (SACE_6895): NADH-ubiquinone oxidoreductase chain H (EC 1.6.5.3); nuoI (SACE_6894): NADH-ubiquinone oxidoreductase chain I (EC 1.6.5.3); nuoJ (SACE_6893): NADH-ubiquinone oxidoreductase chain J (EC 1.6.5.3); nuoK (SACE_6892): NADH-ubiquinone oxidoreductase chain K (EC 1.6.5.3); nuoL (SACE_6891): NADH-ubiquinone oxidoreductase chain L (EC 1.6.5.3); nuoM (SACE_6890): NADH-ubiquinone oxidoreductase chain M (EC 1.6.5.3); nuoN (SACE_6889): NADH-ubiquinone oxidoreductase chain N (EC 1.6.5.3); COG0142 (SACE_6888): Octaprenyl-diphosphate synthase (EC 2.5.1.-) / Dimethylallyltransferase (EC 2.5.1.1) / Geranyltranstransferase (farnesyldiphosphate synthase) (EC 2.5.1.10) / Geranylgeranyl pyrophosphate synthetase (EC 2.5.1.29).
